MNXR162684: Siderophore Mediated Iron Acquisition: Staphyloferrin A transport via ABC

Reaction: Iron bound extracellular staphyloferrin B (MNXM1093258) [side 1] + ATP (MNXM3) [side 2] + H2O (WATER) [side 2] = Staphyloferrin B (MNXM1094149) [side 2] + Fe(2+) (MNXM1370983) [side 2] + ADP (MNXM40333) [side 2] + phosphate (MNXM9) [side 2]
Not balanced or not checked. Transport between compartments.
Compounds:
- Iron bound extracellular staphyloferrin B (MNXM1093258; biggM:istfrnB)
- ATP (MNXM3; chebi:30616), C10H12N5O13P3, charge -4, SMILES NC1=NC=NC2=C1N=CN2[C@@H]1O[C@H](COP(=O)([O-])OP(=O)([O-])OP(=O)([O-])[O-])[C@@H](O)[C@H]1O
- H2O (WATER; mnx:WATER), H2O, charge 0, SMILES [H]O[H]
- Staphyloferrin B (MNXM1094149; biggM:stfrnB)
- Fe(2+) (MNXM1370983; chebi:29033), Fe, charge 2, SMILES [Fe+2]
- ADP (MNXM40333; chebi:456216), C10H12N5O10P2, charge -3, SMILES NC1=NC=NC2=C1N=CN2[C@@H]1O[C@H](COP(=O)([O-])OP(=O)([O-])[O-])[C@@H](O)[C@H]1O
- phosphate (MNXM9; chebi:43474), HO4P, charge -2, SMILES [H]OP(=O)([O-])[O-]

The same reaction in each source database:
- BiGG SMIA1abc (Siderophore Mediated Iron Acquisition: Staphyloferrin A transport via ABC): ADP C10H12N5O10P2 [cytosol] + Fe2+ mitochondria [cytosol] + H+ [cytosol] + Phosphate [cytosol] + Staphyloferrin B [cytosol] = ATP C10H12N5O13P3 [cytosol] + H2O H2O [cytosol] + Iron bound extracellular staphyloferrin B [extracellular]
